Base excision repair pathway, homologous recombination pathway, and how BER intermediates may lead to HR
Inflammation-Induced DNA Damage, Mutations and Cancer. Jennifer Kay, et al. DNA Repair (Amst). ;83:102673-102673. PMC6801086, F8

Text mining of the figure suggests these Homo sapiens genes: EXO1, BRCA1, BRCA2, RAD51, POLB, PNKP, POLN, POLE, POLK
Text mining of the figure suggests these Mus musculus genes: Exo1, Brca1, Brca2, Rad51, Polb, Pnkp, Poln, Pole, Polk
